Target: IFFO1
Organism: Homo sapiens
Identifier: Q0D2I5
Protein name: Non-homologous end joining factor IFFO1

Regulation collected from pathway and interaction resources:
AR (Androgen receptor) regulates transcription of IFFO1 [HTRIdb; PMID 20610535]
Binding partners, no direction known: ACAP1 [HPRD, SPIKE; PMID 16189514]; GFI1B [HPRD, SPIKE; PMID 16713569]; XRCC4 [HINT, HPRD, IntAct; PMID 31548606, 33961781, 16189514]

Intercellular roles and location: intracellular